Reaction: H+ + NADPH + Cyclohexan-1,2-dione <-> NADP+ + 2-Hydroxycyclohexanone (SABIO-RK)

Gallus gallus: alcohol dehydrogenase (NADP+) (EC 1.1.1.2). Source: Isolation and characterization of multiforms of aldehyde reductase in chicken kidney (PMID 6343086).
  - H+ + NADPH + Cyclohexan-1,2-dione => NADP+ + 2-Hydroxycyclohexanone; tissue kidney; rate law Michaelis-Menten; pH 6, 25 °C; Km(Cyclohexan-1,2-dione) 0.00054 M, Vmax 0.0001417 mol s^-1 g^-1, concentration(NADPH) 8e-05 M
  - H+ + NADPH + Cyclohexan-1,2-dione => NADP+ + 2-Hydroxycyclohexanone; tissue kidney; rate law Michaelis-Menten; pH 6, 25 °C; Vmax 2.25e-05 mol s^-1 g^-1, Km(Cyclohexan-1,2-dione) 0.0008 M, concentration(NADPH) 8e-05 M
  - H+ + Cyclohexan-1,2-dione + NADPH => NADP+ + 2-Hydroxycyclohexanone; tissue kidney; rate law Michaelis-Menten; pH 6, 25 °C; concentration(NADPH) 8e-05 M, Km(Cyclohexan-1,2-dione) 0.00046 M, Vmax 0.0001 mol s^-1 g^-1
Gallus gallus: aldehyde reductase (EC 1.1.1.21). Source: Isolation and characterization of multiforms of aldehyde reductase in chicken kidney (PMID 6343086).
  - NADPH + H+ + Cyclohexan-1,2-dione => NADP+ + 2-Hydroxycyclohexanone; tissue kidney; rate law Michaelis-Menten; pH 6, 25 °C; Km(Cyclohexan-1,2-dione) 0.00043 M, Vmax 7e-05 mol s^-1 g^-1, concentration(NADPH) 8e-05 M
  - Cyclohexan-1,2-dione + NADPH + H+ => NADP+ + 2-Hydroxycyclohexanone; tissue kidney; rate law Michaelis-Menten; pH 6, 25 °C; concentration(NADPH) 8e-05 M, Km(Cyclohexan-1,2-dione) 0.00049 M, Vmax 0.0001 mol s^-1 g^-1
Tetrahymena pyriformis: 20alpha-hydroxysteroid dehydrogenase (EC 1.1.1.149), P35430. Source: Purification and characterization of a novel dimeric 20 alpha-hydroxysteroid dehydrogenase from Tetrahymena pyriformis (PMID 8280099).
  - H+ + Cyclohexan-1,2-dione + NADPH => 2-Hydroxycyclohexanone + NADP+; rate law Michaelis-Menten; recombinant; pH 6.5, 25 °C; concentration(NADPH) 0.0001 M, Vmax/Km(Cyclohexan-1,2-dione) 1.333 l g^-1 s^-1, Vmax 0.0001657 mol s^-1 g^-1, Km(Cyclohexan-1,2-dione) 0.000125 M